One subsystem of OptFlux repository model iTZ479, a genome-scale metabolic model of Thermotoga maritima MSB8: 4 reactions and 3 genes.

- D-Glucose 6-phosphate → 1D-myo-Inositol 1-phosphate in the cytoplasm. myo-Inositol-1-phosphate synthase (EC 5.5.1.4), encoded by TM_1419.
- CTP + H+ + 1D-myo-Inositol 1-phosphate → CDP-Inositol + Diphosphate in the cytoplasm. CTP:Inositol-1-phosphate cytidylyltransferase, encoded by TM_1418.
- CDP-Inositol + myo-Inositol → CMP + di-myo-inositol 1,1' phosphate + H+ in the cytoplasm. Phospho-di-inositol-1-phosphate synthase, encoded by TM_1418.
- H2O + 1D-myo-Inositol 1-phosphate → myo-Inositol + Phosphate in the cytoplasm. myo-inositol 1-phosphatase (EC 3.1.3.25), encoded by TM_1415.

Genes: TM_1418, TM_1415, TM_1419

Subsystem: Inositol Phosphate Metabolism